Pathway figure: Hallmarks of Cancer Applied to Oral and Oropharyngeal Carcinogenesis: A Scoping Review of the Evidence Gaps Found in Published Systematic Reviews
Paper: Hallmarks of Cancer Applied to Oral and Oropharyngeal Carcinogenesis: A Scoping Review of the Evidence Gaps Found in Published Systematic Reviews. Miguel Ángel González-Moles, et al. Cancers (Basel). 2022 Aug;14(15):3834. PMC9367256, F2
Candidate Homo sapiens genes, from OCR of the figure and alias matching: CCND1, PTEN, MTOR, EGF
Candidate Mus musculus genes, from OCR of the figure and alias matching: Ccnd1, Pten, Mtor, Cdk1, Egf, ras

Caption: Graphic representation of the most relevant pathways regulating sustaining proliferative signalling in oral squamous cell carcinomas. (A) Tyrosine kinase receptors (e.g., EGFR or ErbB2) may be activated on the cell membrane by extracellular growth factors (e.g., EGF) or by constitutive mutations of the genes that encode them. Consequently, (B) Ras is downstream activated through the stimulation of these receptors, although Ras can be also activated by mutations, representing an influential central point in oral carcinogenesis, able to stimulate two important downstream oncogenic pathways: PI3K (pathway graphically represented in purple colour) and/or MAPK (pathway graphically represented in pink colour). (C) The PI3K pathway (PI3K-Akt-mTor, green), which can be blocked by its potent supressor PTEN (C), regulates the downstream translation of CCND1 mRNA via mTor (C). This pathway can also be constitutively activated by PI3K mutations (C). In parallel, (D) the endpoint of the MAPK pathway (Raf-MEK-Erk; in pink colour), which can also be activated by the constitutive mutation of Raf (D), is the Erk-mediated transcriptional activation of CCND1 (D). A third key pathway in the oncogenic activation of cyclin D1 is (E) NF-kB (in blue colour), which can be activated by IKK, as a consequence of PI3K pathway activation. (F) CCND1 transcriptional activation mediated by ERK, and mTor-mediated translation of its messenger RNA, are both essential for the ribosomal synthesis of cyclin D1, which forms complexes with its binding partners, CDK4/6, that finally translocate to the nucleus. (G) Nuclear Cyclin D1-CDK4/6 complexes subsequently activate the retinoblastoma pathway, in which the release of transcription factors E2F is induced by the translocation of a phosphate group, (H) with progression from G1 to S phase of the cell cycle. Activation of the retinoblastoma pathway can be prevented (I) through the potent inhibition of Cyclin D1-CDK4/6 by the product of tumour suppressor gene CDKN2A (i.e., p16INK4), blocking cell cycle advance; or alternatively by the tumour suppressor p53 (J), which plays an important role arresting the cell cycle progression, repairing the damaged DNA or finally promoting apoptosis, in an effort to prevent sustaining proliferation in cancer cells.
